Reaction: a mycofactocinol + formaldehyde = a mycofactocinone + methanol
Not balanced or not checked.
Compounds:
- a mycofactocinol (MNXM1134531; metacycM:Mycofactocinols), C19H26NO8*, charge 0, SMILES [*]O[C@H]1[C@H](O)[C@@H](O)[C@H](OC2=CC=C(CC3NC(O)=C(O)C3(C)C)C=C2)O[C@@H]1CO
- formaldehyde (MNXM1364673; chebi:16842), CH2O, charge 0, SMILES [H]C([H])=O
- a mycofactocinone (MNXM1134532; metacycM:Mycofactocinones), C19H24NO8*, charge 0, SMILES [*]O[C@H]1[C@H](O)[C@@H](O)[C@H](OC2=CC=C(CC3NC(=O)C(=O)C3(C)C)C=C2)O[C@@H]1CO
- methanol (MNXM729799; chebi:17790), CH4O, charge 0, SMILES [H]OC([H])([H])[H]

The same reaction in each source database:
- MetaCyc: methanol + a mycofactocinone <=> formaldehyde + a mycofactocinol

Names: methanol dehydrogenase (nicotinoprotein)
EC numbers: 1.1.99.37 (methanol dehydrogenase (nicotinoprotein))
Source identifiers: MetaCyc RXN-11451
MetaNetX MNXR191491
